Organism: Homo sapiens

## Subunits
Interleukin-6 receptor subunit beta (IL6ST, UniProt P40189). Signal-transducing molecule. The receptor systems for IL6, LIF, OSM, CNTF, IL11, CTF1 and BSF3 can utilize gp130 for initiating signal transmission. Binds to IL6/IL6R (alpha chain) complex, resulting in the formation of high-affinity IL6 binding sites, and transduces the signal. Does not bind IL6. May have a role in embryonic development (By similarity). The type I OSM receptor is capable of transducing OSM-specific signaling events.
Leukemia inhibitory factor (LIF, UniProt P15018). LIF has the capacity to induce terminal differentiation in leukemic cells. Its activities include the induction of hematopoietic differentiation in normal and myeloid leukemia cells, the induction of neuronal cell differentiation, and the stimulation of acute-phase protein synthesis in hepatocytes.
Leukemia inhibitory factor receptor (LIFR, UniProt P42702). Signal-transducing molecule. May have a common pathway with IL6ST. The soluble form inhibits the biological activity of LIF by blocking its binding to receptors on target cells.

Enzyme or complex: LIFR-LIF-gp130 complex